Relations of Homo sapiens NCSTN in PhosphoSitePlus, through Pathway Commons

NCSTN has its phosphorylation controlled by SGK1 [PMID 22590650].